Niacin
Danio rerio, Comparative Toxicogenomics Database, MeSH D009525

Effects on cell and tissue processes:
- [1-Methyl-4-phenyl-1,2,3,6-tetrahydropyridine affects heterocycle metabolic process] which results in decreased abundance of Niacin, in Embryo, Nonmammalian (PMID 38925209)
- nicotinamide-beta-riboside inhibits the reaction [[1-Methyl-4-phenyl-1,2,3,6-tetrahydropyridine affects heterocycle metabolic process] which results in decreased abundance of Niacin], in Embryo, Nonmammalian (PMID 38925209)
- [[Cadmium co-treated with [Polypropylenes results in increased abundance of Microplastics]] affects metabolic process] which results in decreased abundance of Niacin, in Intestines (PMID 39288879)
- [[Cadmium co-treated with [Polyvinyl Chloride results in increased abundance of Microplastics]] affects metabolic process] which results in decreased abundance of Niacin, in Intestines (PMID 39288879)
- [[Polypropylenes results in increased abundance of Microplastics] which affects metabolic process] which results in decreased abundance of Niacin, in Intestines (PMID 39288879)
